MNXR129632: beta-lactamase

Reaction: BRL42715 + H2O = Substituted beta-amino acid
Not balanced or not checked.
Compounds:
- BRL42715 (MNXM167343; sabiorkM:25167)
- H2O (WATER; mnx:WATER), H2O, charge 0, SMILES [H]O[H]
- Substituted beta-amino acid (MNXM740674; sabiorkM:6865)
EC numbers: 3.5.2.6 (beta-lactamase)

The same reaction in each source database:
- SABIO-RK 10342: H2O + BRL42715 = Substituted beta-amino acid
